AMP biosynthesis via de novo pathway in Carboxydothermus hydrogenoformans (strain ATCC BAA-161 / DSM 6008 / Z-2901)

Class: Purine metabolism

Sub-pathway: AMP from IMP
Step 1 of 2: Adenylosuccinate synthetase, gene purA (CHY_2670), UniProt Q3A8S5, EC 6.3.4.4
  IMP + L-aspartate + GTP = N(6)-(1,2-dicarboxyethyl)-AMP + GDP + phosphate + 2 H(+) [RHEA:15753]
  Cofactors: Mg(2+)
  Location: Cytoplasm
  Function: Plays an important role in the de novo pathway of purine nucleotide biosynthesis. Catalyzes the first committed step in the biosynthesis of AMP from IMP.
  Evidence for the pathway: by sequence model
